STAT5 activation downstream of FLT3 ITD mutants

Organism: Homo sapiens
Source: Reactome R-HSA-9702518

STAT5 signaling appears to be preferentially activated downstream of FLT3 ITD mutants relative to the wild-type or FLT3 TKD mutants, although this is subject to some debate (Choudhary et al, 2005; Reindl et al, 2006; Bagrintseva et al, 2005; Grundler et al, 2003; Choudhary et al, 2007; Marhall et al, 2018; reviewed in Choudhary et al, 2005). STAT5 activation contributes to oncogenesis by promoting the transcription of a number of factors involved in regulating cell cycle progression, proliferation and apoptosis, among others (Kim et al, 2005; Nabinger et al, 2013; Takahashi et al, 2004; Godfrey et al, 2012; Hayakawa et al, 2000; reviewed in Murphy and Rani, 2015).
Evidence (PubMed): 10698507, 23103841, 29372308, 15718420, 17356133, 16410449, 15626738, 15498859, 22438257, 15003515, 15769897, 26716518

Part of: Signaling by FLT3 ITD and TKD mutants

Steps, following the curated links (steps without a link are placed after those that make their inputs):

1. FLT3 ITD mutants bind STAT5 through GAB2:PTPN11
Reaction: STAT5 [cytosol] + p-6Y FLT3 ITD mutant dimers:GRB2:p-Y GAB2:PTPN11 [plasma membrane] => p-6Y FLT3 ITD mutant dimers:GRB2:p-Y GAB2:PTPN11:STAT5 [plasma membrane]
PTPN11 and FLT3 Y599 are required for the recruitment and activation of the STAT5 signaling pathway. STAT5 signaling appears to be more active in FLT3 mutant proteins, particularly FLT3 alleles bearing internal tandem duplications, than it is in wild-type signaling (Hayakawa et al, 2000; Mizuki et al, 2000; Takahashi et al, 2004; Spiekermann et al, 2003; Heiss et al, 2006; Nabinger et al, 2013; Richine et al, 2016; reviewed in Kazi and Ronnstrand, 2019).
Where:
  STAT5 = any of STAT5A, STAT5B
  p-6Y FLT3 ITD mutant dimers:GRB2:p-Y GAB2:PTPN11 = complex of GRB2, p-6Y FLT3 ITD mutant dimers, PTPN11, p-Y-GAB2
  p-6Y FLT3 ITD mutant dimers = any of p-6Y-FLT3 R595_L601dup dimer, p-6Y FLT3 E598_Y599insFYVDFREY dimer, p-6Y FLT3 E598_Y599insVDFREYE dimer, p-6Y FLT3 L610_E611insLKWEFPRENL dimer, p-6Y FLT3 A627delinsEYEYDLKWEFPRENLEFGKVLGSGAFGKVMNA dimer, p-6Y FLT3 Y597_E598insDEYFYVDFREY dimer, p-6Y FLT3 D600_L601insMGMGGECNPGRQ dimer, p-6Y FLT3 E598_Y599insFDFREYE dimer, p-6Y FLT3 E598_Y599insGLVQVTGSSDNEYFYVDFREYE dimer, p-6Y-FLT3 Y599_G613dup dimer, p-6Y FLT3 F612_G613insCSSDNEYFYVDFREYEYDLKWEFPRENL dimer, p-6Y FLT3 I836LInsD dimer, p-6Y FLT3 K602_W603insYEYDLK dimer, p-6Y FLT3 L610_E611insC22DNEYFYVDFREYEYDLKWEFPRENL dimer, p-6Y FLT3 W603_E604insSSSDNEYFYVDFREYEYDLKW dimer, p-6Y-FLT3 N609_L610insCSSDNEYFYVDFREYEYDLKWEFPREN dimer, p-6Y FLT3 Y589_F590insFYVDFREYEYDLKWEF dimer, p-6Y FLT3 Y591_V592insVDFREDREHH dimer, p-6Y FLT3 Y591_V592insVDFREYEYDH dimer, p-6Y-FLT3 F590_F605dup dimer, p-6Y FLT3 Y599_D600insGLYVDFREYEY dimer
  p-6Y-FLT3 R595_L601dup dimer = complex of 2 p-6Y-FLT3 R595_L601dup
  p-6Y-FLT3 R595_L601dup: with O4'-phospho-L-tyrosine at 589, O4'-phospho-L-tyrosine at 591, O4'-phospho-L-tyrosine at 599, O4'-phospho-L-tyrosine at 768, O4'-phospho-L-tyrosine at 955, O4'-phospho-L-tyrosine at 969, Insertion of residues 595 to 601 at 602 from UniProt:P36888 FLT3
  p-6Y FLT3 E598_Y599insFYVDFREY dimer = complex of 2 p-6Y-FLT3 Y597_E598insDEDFYVDFREY
  p-6Y-FLT3 Y597_E598insDEDFYVDFREY: with Replacement of residues 597 to 598 by YDEDFYVDFREYE, O4'-phospho-L-tyrosine at 589, O4'-phospho-L-tyrosine at 591, O4'-phospho-L-tyrosine at 599, O4'-phospho-L-tyrosine at 768, O4'-phospho-L-tyrosine at 955, O4'-phospho-L-tyrosine at 969
  p-6Y FLT3 E598_Y599insVDFREYE dimer = complex of 2 p-6Y-FLT3 V592_E598dup
  p-6Y-FLT3 V592_E598dup: with Insertion of residues 592 to 598 at 599 from UniProt:P36888 FLT3, O4'-phospho-L-tyrosine at 589, O4'-phospho-L-tyrosine at 591, O4'-phospho-L-tyrosine at 599, O4'-phospho-L-tyrosine at 768, O4'-phospho-L-tyrosine at 955, O4'-phospho-L-tyrosine at 969
  p-6Y FLT3 L610_E611insLKWEFPRENL dimer = complex of 2 p-6Y-FLT3 L601_L610dup
  p-6Y-FLT3 L601_L610dup: with Insertion of residues 601 to 610 at 611 from UniProt:P36888 FLT3, O4'-phospho-L-tyrosine at 589, O4'-phospho-L-tyrosine at 591, O4'-phospho-L-tyrosine at 599, O4'-phospho-L-tyrosine at 768, O4'-phospho-L-tyrosine at 955, O4'-phospho-L-tyrosine at 969
  p-6Y FLT3 A627delinsEYEYDLKWEFPRENLEFGKVLGSGAFGKVMNA dimer = complex of 2 p-6Y-FLT3 A627delinsEYEYDLKWEFPRENLEFGKVLGSGAFGKVMNA
  p-6Y-FLT3 A627delinsEYEYDLKWEFPRENLEFGKVLGSGAFGKVMNA: with Replacement of residues 627 to 627 by EYEYDLKWEFPRENLEFGKVLGSGAFGKVMNA, O4'-phospho-L-tyrosine at 589, O4'-phospho-L-tyrosine at 591, O4'-phospho-L-tyrosine at 599, O4'-phospho-L-tyrosine at 768, O4'-phospho-L-tyrosine at 955, O4'-phospho-L-tyrosine at 969
  p-6Y FLT3 Y597_E598insDEYFYVDFREY dimer = complex of 2 p-6Y-FLT3 Y597_E598insDEYFYVDFREY
  p-6Y-FLT3 Y597_E598insDEYFYVDFREY: with Replacement of residues 597 to 598 by YDEYFYVDFREYE, O4'-phospho-L-tyrosine at 589, O4'-phospho-L-tyrosine at 591, O4'-phospho-L-tyrosine at 599, O4'-phospho-L-tyrosine at 768, O4'-phospho-L-tyrosine at 955, O4'-phospho-L-tyrosine at 969
  p-6Y FLT3 D600_L601insMGMGGECNPGRQ dimer = complex of 2 p-6Y-FLT3 D600_L601insMGMGGECNPGRQ
  p-6Y-FLT3 D600_L601insMGMGGECNPGRQ: with Replacement of residues 600 to 601 by DMGMGGECNPGRQL, O4'-phospho-L-tyrosine at 589, O4'-phospho-L-tyrosine at 591, O4'-phospho-L-tyrosine at 599, O4'-phospho-L-tyrosine at 768, O4'-phospho-L-tyrosine at 955, O4'-phospho-L-tyrosine at 969
  p-6Y FLT3 E598_Y599insFDFREYE dimer = complex of 2 p-6Y-FLT3 E598_Y599insFDFREYE
  p-6Y-FLT3 E598_Y599insFDFREYE: with Replacement of residues 598 to 599 by EFDFREYEY, O4'-phospho-L-tyrosine at 589, O4'-phospho-L-tyrosine at 591, O4'-phospho-L-tyrosine at 599, O4'-phospho-L-tyrosine at 768, O4'-phospho-L-tyrosine at 955, O4'-phospho-L-tyrosine at 969
  p-6Y FLT3 E598_Y599insGLVQVTGSSDNEYFYVDFREYE dimer = complex of 2 p-6Y-FLT3 E598_Y599insGLVQVTGSSDNEYFYVDFREYE
  p-6Y-FLT3 E598_Y599insGLVQVTGSSDNEYFYVDFREYE: with Replacement of residues 598 to 599 by EGLVQVTGSSDNEYFYVDFREYEY, O4'-phospho-L-tyrosine at 589, O4'-phospho-L-tyrosine at 591, O4'-phospho-L-tyrosine at 599, O4'-phospho-L-tyrosine at 768, O4'-phospho-L-tyrosine at 955, O4'-phospho-L-tyrosine at 969
  p-6Y-FLT3 Y599_G613dup dimer = complex of 2 p-6Y-FLT3 Y599_G613dup
  p-6Y-FLT3 Y599_G613dup: with Insertion of residues 599 to 613 at 614 from UniProt:P36888 FLT3, O4'-phospho-L-tyrosine at 589, O4'-phospho-L-tyrosine at 591, O4'-phospho-L-tyrosine at 599, O4'-phospho-L-tyrosine at 768, O4'-phospho-L-tyrosine at 955, O4'-phospho-L-tyrosine at 969
  p-6Y FLT3 F612_G613insCSSDNEYFYVDFREYEYDLKWEFPRENL dimer = complex of 2 p-6Y-FLT3-F612_G613insGYVDFREYEYDLKWEFRPRENLF
  p-6Y-FLT3-F612_G613insGYVDFREYEYDLKWEFRPRENLF: with Replacement of residues 612 to 613 by FGYVDFREYEYDLKWEFRPRENLFG, O4'-phospho-L-tyrosine at 589, O4'-phospho-L-tyrosine at 591, O4'-phospho-L-tyrosine at 599, O4'-phospho-L-tyrosine at 768, O4'-phospho-L-tyrosine at 955, O4'-phospho-L-tyrosine at 969
  p-6Y FLT3 I836LInsD dimer = complex of 2 p-6Y-FLT3 I836delinsLD
  p-6Y-FLT3 I836delinsLD: with Replacement of residues 836 to 836 by LD, O4'-phospho-L-tyrosine at 589, O4'-phospho-L-tyrosine at 591, O4'-phospho-L-tyrosine at 599, O4'-phospho-L-tyrosine at 768, O4'-phospho-L-tyrosine at 955, O4'-phospho-L-tyrosine at 969
  p-6Y FLT3 K602_W603insYEYDLK dimer = complex of 2 p-6Y-FLT3 Y597_K602dup
  p-6Y-FLT3 Y597_K602dup: with Insertion of residues 597 to 602 at 603 from UniProt:P36888 FLT3, O4'-phospho-L-tyrosine at 589, O4'-phospho-L-tyrosine at 591, O4'-phospho-L-tyrosine at 599, O4'-phospho-L-tyrosine at 768, O4'-phospho-L-tyrosine at 955, O4'-phospho-L-tyrosine at 969
  p-6Y FLT3 L610_E611insC22DNEYFYVDFREYEYDLKWEFPRENL dimer = complex of 2 p-6Y-FLT3 L610_E611insCSSDNEYFYVDFREYEYDLKWEFPRENL
  p-6Y-FLT3 L610_E611insCSSDNEYFYVDFREYEYDLKWEFPRENL: with Replacement of residues 610 to 611 by LCSSDNEYFYVDFREYEYDLKWEFPRENLE, O4'-phospho-L-tyrosine at 589, O4'-phospho-L-tyrosine at 591, O4'-phospho-L-tyrosine at 599, O4'-phospho-L-tyrosine at 768, O4'-phospho-L-tyrosine at 955, O4'-phospho-L-tyrosine at 969
  p-6Y FLT3 W603_E604insSSSDNEYFYVDFREYEYDLKW dimer = complex of 2 p-6Y-FLT3 W603_E604insSSSDNEYFYVDFREYEYDLKW
  p-6Y-FLT3 W603_E604insSSSDNEYFYVDFREYEYDLKW: with Replacement of residues 603 to 604 by WSSSDNEYFYVDFREYEYDLKWE, O4'-phospho-L-tyrosine at 589, O4'-phospho-L-tyrosine at 591, O4'-phospho-L-tyrosine at 599, O4'-phospho-L-tyrosine at 768, O4'-phospho-L-tyrosine at 955, O4'-phospho-L-tyrosine at 969
  p-6Y-FLT3 N609_L610insCSSDNEYFYVDFREYEYDLKWEFPREN dimer = complex of 2 p-6Y-FLT3 N609_L610insCSSDNEYFYVDFREYEYDLKWEFPREN
  p-6Y-FLT3 N609_L610insCSSDNEYFYVDFREYEYDLKWEFPREN: with Replacement of residues 609 to 610 by NCSSDNEYFYVDFREYEYDLKWEFPRENL, O4'-phospho-L-tyrosine at 589, O4'-phospho-L-tyrosine at 591, O4'-phospho-L-tyrosine at 599, O4'-phospho-L-tyrosine at 768, O4'-phospho-L-tyrosine at 955, O4'-phospho-L-tyrosine at 969
  p-6Y FLT3 Y589_F590insFYVDFREYEYDLKWEF dimer = complex of 2 p-6Y-FLT3 F590_F605dup {Insertion of residues 590 to 605 at 589 from UniProt:P36888 FLT3, O4'-phospho-L-tyrosine at 589, O4'-phospho-L-tyrosine at 591, O4'-phospho-L-tyrosine at 599, O4'-phospho-L-tyrosine at 768, O4'-phospho-L-tyrosine at 955, O4'-phospho-L-tyrosine at 969}
  p-6Y FLT3 Y591_V592insVDFREDREHH dimer = complex of 2 p-6Y-FLT3 Y591_V592insVDFREDREHH
  p-6Y-FLT3 Y591_V592insVDFREDREHH: with O4'-phospho-L-tyrosine at 589, O4'-phospho-L-tyrosine at 591, O4'-phospho-L-tyrosine at 599, O4'-phospho-L-tyrosine at 768, O4'-phospho-L-tyrosine at 955, O4'-phospho-L-tyrosine at 969, Replacement of residues 591 to 592 by YVDFRREDREHHV
  p-6Y FLT3 Y591_V592insVDFREYEYDH dimer = complex of 2 p-6Y-FLT3 Y591_V592insVDFREYEYDH
  p-6Y-FLT3 Y591_V592insVDFREYEYDH: with Replacement of residues 591 to 592 by YVDFREYEYDHV, O4'-phospho-L-tyrosine at 589, O4'-phospho-L-tyrosine at 591, O4'-phospho-L-tyrosine at 599, O4'-phospho-L-tyrosine at 768, O4'-phospho-L-tyrosine at 955, O4'-phospho-L-tyrosine at 969
  p-6Y-FLT3 F590_F605dup dimer = complex of 2 p-6Y-FLT3 F590_F605dup {Insertion of residues 590 to 605 at 606 from UniProt:P36888 FLT3, O4'-phospho-L-tyrosine at 589, O4'-phospho-L-tyrosine at 591, O4'-phospho-L-tyrosine at 599, O4'-phospho-L-tyrosine at 768, O4'-phospho-L-tyrosine at 955, O4'-phospho-L-tyrosine at 969}
  p-6Y FLT3 Y599_D600insGLYVDFREYEY dimer = complex of 2 p-6Y-FLT3 Y599_D600insGLYVDFREYEY
  p-6Y-FLT3 Y599_D600insGLYVDFREYEY: with Replacement of residues 599 to 600 by YGLYVDFREYEYD, O4'-phospho-L-tyrosine at 589, O4'-phospho-L-tyrosine at 591, O4'-phospho-L-tyrosine at 599, O4'-phospho-L-tyrosine at 768, O4'-phospho-L-tyrosine at 955, O4'-phospho-L-tyrosine at 969
  p-Y-GAB2: with O4'-phospho-L-tyrosine
  p-6Y FLT3 ITD mutant dimers:GRB2:p-Y GAB2:PTPN11:STAT5 = complex of STAT5, p-6Y FLT3 ITD mutant dimers:GRB2:p-Y GAB2:PTPN11
Evidence (PubMed): 10698507, 23103841, 27256702, 31066629, 11090077, 15003515, 16684964, 12796379
Follows, from another pathway: FLT3 mutants:GRB2:p-Y-GAB2 binds PTPN11 (in Signaling by FLT3 ITD and TKD mutants)
Leads to: step 2

2. FLT3 ITD mutants phosphorylate STAT5
Reaction: 2 ATP [cytosol] + p-6Y FLT3 ITD mutant dimers:GRB2:p-Y GAB2:PTPN11:STAT5 [plasma membrane] => 2 ADP [cytosol] + p-6Y FLT3 ITD mutant dimers:GRB2:p-Y GAB2:PTPN11:p-STAT5 [plasma membrane]
Catalyst: p-6Y FLT3 ITD mutant dimers:GRB2:p-Y GAB2:PTPN11:STAT5 [plasma membrane], protein tyrosine kinase activity (active unit: p-6Y FLT3 ITD mutant dimers) (EC 2.7.10.2)
STAT5 is phosphorylated downstream of FLT3 ITD mutants (Hayakawa et al, 2000; Mizuki et al, 2000; Spiekermann et al, 2003, Rocnik et al, 2006). Recombinant FLT3 ITD is able to directly phosphorylate STAT5 in vitro, but phosphorylation may also be mediated by SRC family kinases in vivo (Choudhary et al, 2007; Leischner et al, 2012; Voisset et al, 2010; reviewed in Kazi and Ronnstrand, 2019 a, b). FLT3-dependent STAT5 activation contributes to the expression of a number of genes involved in proliferation and transformation (Mizuki et al 2003; Takahashi et al, 2004; Kim et al, 2005; Nabinger et al, 2013; Bertoli et al, 2015; reviewed in Kazi and Ronnstrand, 2019 a).
Where:
  p-6Y FLT3 ITD mutant dimers:GRB2:p-Y GAB2:PTPN11:p-STAT5 = complex of p-6Y FLT3 ITD mutant dimers:GRB2:p-Y GAB2:PTPN11, p-STAT5A, p-STAT5B
  p-STAT5A, p-STAT5B = any of p-Y694-STAT5A, p-Y699-STAT5B
  p-Y694-STAT5A: with O4'-phospho-L-tyrosine at 694
  p-Y699-STAT5B: with O4'-phospho-L-tyrosine at 699
Evidence (PubMed): 10698507, 17356133, 31066629, 11090077, 22411868, 26515730, 20111072, 30552988, 23103841, 15498859, 12468433, 15003515, 16627759, 12796379
Leads to: step 3, step 11

3. p-STAT5 dissociates from mutant FLT3
Reaction: p-6Y FLT3 ITD mutant dimers:GRB2:p-Y GAB2:PTPN11:p-STAT5 [plasma membrane] => p-6Y FLT3 ITD mutant dimers:GRB2:p-Y GAB2:PTPN11 [plasma membrane] + p-STAT5A, p-STAT5B [cytosol]
Phosphorylated STAT5 is released from the receptor to fill its role as a nuclear transcription factor (Mizuki et al, 2003; Takahashi et al, 2004; Kim et al, 2005; Nabinger et al, 2013; reviewed in Murphy and Rani, 2015).
Evidence (PubMed): 23103841, 15498859, 12468433, 15003515, 26716518
Leads to: step 4

4. p-STAT5 translocates to nucleus downstream of mutant FLT3
Reaction: p-STAT5A, p-STAT5B [cytosol] => p-STAT5 [nucleoplasm]
Phosphorylated STAT5 translocates to the nucleus where it promotes transcription of a number of FLT3-dependent promoters (Mizuki et al, 2003; Takahashi et al, 2004; Kim et al, 2005; Nabinger et al, 2013; reviewed in Kazi and Ronnstrand, 2019; Rani and Murphy, 2015). STAT5-dependent transcriptional regulation of downstream targets contributes to hyperproliferation and oncogenesis in a number of cancers (reviewed in Rani and Murphy, 2015).
Where:
  p-STAT5 = any of p-Y694-STAT5A, p-Y699-STAT5B
Evidence (PubMed): 23103841, 15498859, 31066629, 12468433, 15003515, 26716518
Leads to: step 8, step 5

5. p-STAT5 binds the NOX4 promoter
Reaction: p-STAT5 + RENOX (NOX4) (DNA) => NOX4 gene:p-STAT5
Takes place in: nucleoplasm
Tyrosine phosphorylated STAT5 binds to target interferon gamma activated sequence (GAS) elements in the promoters of the NOX4 gene in response to signaling by FLT3 ITD mutants. NOX4 expression increases the production of reactive oxygen species, causing the oxidative inactivation of the protein phosphatase PTPRJ (also known as DEP1). As a result, FTL3 ITD mutants exhibit increased signaling, proliferation and transformation relative to WT FLT3 cells (Jayavelu et al 2016a; Godfrey et al, 2012; Kresinsky et al, 2015; reviewed in Jayavelu et al, 2016b).
Where:
  NOX4 gene:p-STAT5 = complex of p-STAT5, RENOX (NOX4) (DNA)
Evidence (PubMed): 26308771, 27666490, 29880609, 22438257
Leads to: step 6

6. FLT3 ITD- and STAT5-dependent NOX4 gene expression
Reaction: RENOX (NOX4) (DNA) [nucleoplasm] => NOX4 [plasma membrane]
Activators (+): NOX4 gene:p-STAT5 [nucleoplasm] (active unit: p-STAT5)
NOX4 expression is upregulated in a FLT3 ITD- and STAT5-dependent manner relative to levels in wild type cells. NOX4 expression increases production of reactive oxygen species, resulting in the inhibition of the catalytic site of the FLT3 negative regulator PTPRJ (also known as DEP1). As a consequence, FLT3 ITD mutants show enhance signaling, proliferation and colony forming ability (Arora et al, 2011; Godfrey et al, 2012; Kesinsky et al, 2015; Jayavelu et al, 2016; reviewed in Jayavelu et al, 2016).
Evidence (PubMed): 26308771, 27666490, 29880609, 21262971, 22438257
Leads to: step 7

7. FLT3 ITD- and NOX4-dependent H2O2 production
Reaction: NADPH + O2 + H+ => H2O2 + NADP+
Takes place in: cytosol
Catalyst: NOX4 [plasma membrane], NAD(P)H oxidase H2O2-forming activity (EC 1.6.3.1)
NOX4 catalyzes the synthesis of H2O2 downstream of FLT3 ITD mutants in a STAT5-dependent manner, increasing the levels of reactive oxygen species (ROS) (Jayvavelu et al, 2016a; Sallmyer et al, 2008; Reddy et al, 2011). High ROS levels cause oxidative inactivation of the protein tyrosine phosphatase PTPRJ, also known as DEP1, a negative regulator of FLT3 signaling. In consequence, FLT3 ITD-expressing cells have higher signaling activity than the wild type, as well as increased proliferation (Arora et al, 2011; Godfrey et al, 2012; Kresinsky et al, 2015; Jayavelu et al, 2016a; reviewed in Jayavelu et al, 2016b).
Evidence (PubMed): 26308771, 27666490, 29880609, 22438257, 18192505, 21072051

8. p-STAT5 binds the CDKN1A gene
Reaction: p21 gene (CDKN1A) + p-STAT5 => p-STAT5:CDKN1A gene
Takes place in: nucleoplasm
p-STAT5 binds to its cognate sites in the promoter of the CDKN1A gene in a FLT3-ITD-dependent manner as assessed by reporter assay and electrophoretic mobility shift assay (EMSA) (Takahashi et al, 2004).
Where:
  p-STAT5:CDKN1A gene = complex of p21 gene (CDKN1A), p-STAT5
Evidence (PubMed): 15003515
Leads to: step 9

9. FLT3 ITD- and STAT5-dependent CDKN1A gene expression
Reaction: p21 gene (CDKN1A) => CDKN1A
Takes place in: nucleoplasm
Activators (+): p-STAT5:CDKN1A gene (active unit: p-STAT5)
STAT5 binding to its cognate sites at positions -692 and -684 of the CDKN1a promoter leads to FLT3-dependent CDKN1A expression (Takahashi et al, 2004).
Evidence (PubMed): 15003515

10. STAT5-dependent PIM1 gene expression downstream of FLT3 ITD and fusion mutants
Reaction: PIM1 gene => PIM1
Takes place in: nucleoplasm
Activators (+): p-STAT5
PIM1 is a serine threonine kinase with roles in cellular proliferation, survival and escape from apoptosis. Its expression is upregulated in a number of hematological cancers (reviewed in Arrouchi et al, 2019; Zhang et al, 2018). PIM1 expression is upregulated in BaF3 cells expressing constitutively activated STAT5, and STAT5-mediated upregulation of PIM1 has been shown downstream of FLT ITD and ETV6-FLT3 fusion mutants (Nosaka et al, 1999; Kim et al, 2005; Vu et al, 2009; Okada et al, 2018).
Evidence (PubMed): 30370255, 19345670, 10469654, 15498859, 31359998, 29507660
Follows, from another pathway: STAT5 dimers translocate to the nucleus (in Interleukin-2 signaling)

11. PTPN11:p-STAT5 dissociates from mutant FLT3
Reaction: p-6Y FLT3 ITD mutant dimers:GRB2:p-Y GAB2:PTPN11:p-STAT5 [plasma membrane] => p-6Y FLT3 ITD mutant dimers:GRB2:p-Y GAB2 [plasma membrane] + PTPN11:p-STAT5 [cytosol]
In the case of FLT3-ITD-dependent BCL2L1 expression, it has been demonstrated that PTPN11 and STAT5 colocalize at the STAT5 binding sites in the promoter, suggesting that this complex dissociates from the receptor and translocates to the nucleus as a unit (Nabinger et al, 2013).
Where:
  p-6Y FLT3 ITD mutant dimers:GRB2:p-Y GAB2 = complex of GRB2, p-6Y FLT3 ITD mutant dimers, p-Y-GAB2
  PTPN11:p-STAT5 = complex of p-STAT5A, p-STAT5B, PTPN11
Evidence (PubMed): 23103841
Leads to: step 12

12. PTPN11:p-STAT5 translocates to nucleus downstream of mutant FLT3
Reaction: PTPN11:p-STAT5 [cytosol] => PTPN11:p-STAT5 [nucleoplasm]
PTPN11:p-STAT5 has been shown to bind to gamma-interferon activation sites (GAS) in the promoter of BCL2L1 downstream of FLT3-ITD signaling, suggesting that this complex translocates from the cytosol to the nucleus (Nabinger et al, 2013; reviewed in Murphy and Rani, 2015).
Evidence (PubMed): 23103841
Leads to: step 13

13. PTPN11:p-STAT5 binds BCL2L1 promoter
Reaction: BCL2L1 gene + PTPN11:p-STAT5 => BCL2L1 gene:PTPN11:p-STAT5
Takes place in: nucleoplasm
PTPN11:STAT5 binds to gamma interferon activation sites (GAS) in the promoter of the BCL2L1 gene as assessed by ChIP and reporter gene assays. PTPN11 and STAT5 promote hyperproliferation and transformation in a FLT3-ITD phospho-Y599-dependent manner (Nabinger et al, 2013: Heiss et al, 2006).
Where:
  BCL2L1 gene:PTPN11:p-STAT5 = complex of BCL2L1 gene, PTPN11:p-STAT5
Evidence (PubMed): 23103841, 16684964
Leads to: step 14

14. FLT3 ITD- and STAT5-dependent BCL2L1 gene expression
Reaction: BCL2L1 gene [nucleoplasm] => BCL2L1 [cytosol]
Activators (+): BCL2L1 gene:PTPN11:p-STAT5 [nucleoplasm] (active unit: PTPN11:p-STAT5)
FLT3-ITD mutant cells express BCL2L1 in a STAT5 and PTPN11-dependent manner, contributing to hyperproliferation and survival (Nabinger et al, 2013).
Evidence (PubMed): 23103841

Genes (10): BCL2L1, CDKN1A, FLT3, GAB2, GRB2, NOX4, PIM1, PTPN11, STAT5A, STAT5B